TDRD1 (tudor domain containing 1)
Signalling relations curated in SPIKE. Organism: Homo sapiens.

- Interacts with: PLCG1 [PMID 17474147]; FYN [PMID 17474147]